Organism: Caenorhabditis elegans

Components:
- gbb-2 (Gamma-aminobutyric acid type B receptor subunit 2, UniProt G5ECB2)
- gbb-1 (Gamma-aminobutyric acid type B receptor subunit 1, UniProt H2L0Q3)

Evidence: biological system reconstruction evidence based on inference from background scientific knowledge used in manual assertion (ECO:0005547)
References: PMID 18614679

Complex: GABA-B receptor complex
Complex Portal accession: CPX-1158
Also called: Metabotropic GABA receptor; G-protein-coupled GABA receptor

G-protein-coupled, metabotropic transmembrane receptor for gamma-aminobutyric acid (GABA). Within the heterodimeric GABA receptor, only gbb-1 seems to bind agonists, while gbb-2 mediates coupling to G proteins. Ligand binding causes a conformation change that triggers signaling via guanine nucleotide-binding proteins (G proteins) and modulates the activity of down-stream effectors, such as adenylate cyclase. Signaling inhibits adenylate cyclase, stimulates phospholipase A2, activates potassium channels, inactivates voltage-dependent calcium-channels and modulates inositol phospholipid hydrolysis. Plays a critical role in the fine-tuning of inhibitory synaptic transmission. Pre-synaptic GABA receptor inhibits neurotransmitter release by down-regulating high-voltage activated calcium channels, whereas postsynaptic GABA receptor decreases neuronal excitability by activating a prominent inwardly rectifying potassium (Kir) conductance that underlies the late inhibitory postsynaptic potentials. May couple to the G(o) alpha G-protein goa-1 (P51875) to negatively regulate cholinergic receptor activity in the presence of high levels of acetylcholine in ventral cord motor neurons. As acetylcholine depolarizes body wall muscles, modulation of acetylcholine levels most likely results in the control of locomotory behavior.

Properties: May function as a heterodimer.

Gene Ontology: negative regulation of synaptic transmission, cholinergic (GO:0032223); G-protein coupled receptor signaling pathway (GO:0007186); G-protein coupled GABA receptor complex (GO:1902712); G-protein coupled GABA receptor activity (GO:0004965); neurotransmitter receptor activity (GO:0030594); regulation of locomotion (GO:0040012)